SAM regulon
Geobacillus kaustophilus HTA426, RegPrecise 3

Biological process: Methionine biosynthesis
Effector: S-adenosylmethionine
Regulator family: RF00162
Regulog: SAM - Bacillales
Regulator type: RNA regulatory element
Size: 24 genes in 9 operons
Method: comparative genomics reconstruction; positions are relative to the first gene's start codon

Regulated operons:
Operon mtnW-mtnX-mtnB-mtnD
  Element: TCTTATCAAGAGCAG... at -179 (score 84.4)
  mtnW (GK0953): 2,3-diketo-5-methylthiopentyl-1-phosphate enolase
  mtnX (GK0954): 2-hydroxy-3-keto-5-methylthiopentenyl-1-phosphate phosphatase
  mtnB (GK0955): Methylthioribulose-1-phosphate dehydratase (EC 4.2.1.109)
  mtnD (GK0956): 1,2-dihydroxy-3-keto-5-methylthiopentene dioxygenase (EC 1.13.11.54)
Operon metI-metC
  Element: TCTTATCAAGAGAAG... at -311 (score 87.5)
  metI (GK0866): Cystathionine gamma-synthase (EC 2.5.1.48)
  metC (GK0867): Cystathionine beta-lyase (EC 4.4.1.8)
Operon metF-metH
  Element: ATTCTTATCAAGAGA... at -175 (score 86)
  metF (GK0717): 5,10-methylenetetrahydrofolate reductase (EC 1.5.1.20) / Homolog of homocysteine-binding domain
  metH (GK0716): 5-methyltetrahydrofolate--homocysteine methyltransferase (EC 2.1.1.13)
Operon cysH-sat-cysC-cysG-sirB
  Element: ACGTTGCTCGGGAGT... at -231 (score 43.7)
  cysH (GK0416): Phosphoadenylyl-sulfate reductase [thioredoxin] (EC 1.8.4.8) / Adenylyl-sulfate reductase [thioredoxin] (EC 1.8.4.10)
  sat (GK0415): Sulfate adenylyltransferase, dissimilatory-type (EC 2.7.7.4)
  cysC (GK0414): Adenylylsulfate kinase (EC 2.7.1.25)
  cysG (GK0413): Uroporphyrinogen-III methyltransferase (EC 2.1.1.107)
  sirB (GK0412): Sirohydrochlorin ferrochelatase (EC 4.99.1.4)
Operon metN-metP-metQ
  Element: GCTCTTATCAAGAGA... at -198 (score 90.2)
  metN (GK2999): Methionine ABC transporter ATP-binding protein
  metP (GK2998): Methionine ABC transporter permease protein
  metQ (GK2997): Methionine ABC transporter substrate-binding protein
Operon ywbC
  Element: TCTTATCAAGAGTGG... at -526 (score 69.1)
  ywbC (GK1362): Lactoylglutathione lyase and related lyases
Operon cysH
  Element: ACGTTGCTCGGGAGT... at -231 (score 43.7)
  cysH (GK0416): Phosphoadenylyl-sulfate reductase [thioredoxin] (EC 1.8.4.8) / Adenylyl-sulfate reductase [thioredoxin] (EC 1.8.4.10)
Operon metK
  Element: ACTCTTATCCCGAGC... at -245 (score 72)
  metK (GK2849): S-adenosylmethionine synthetase (EC 2.5.1.6)
Operon mtnK-mtnA-mtrB-mtrA-mtrC
  Element: CTTATCAAGAGTTGG... at -307 (score 61.4)
  mtnK (GK0950): 5-methylthioribose kinase (EC 2.7.1.100)
  mtnA (GK0949): Methylthioribose-1-phosphate isomerase (EC 5.3.1.23)
  mtrB (GK0948): Methythioribose ABC transport system, substrate-binding protein
  mtrA (GK0947): Methythioribose ABC transport system, ATP-binding protein
  mtrC (GK0946): Methythioribose ABC transport system, permease protein
